Reaction: Acetyl-CoA + beta-D-Glucosamine <-> Coenzyme A + N-Acetyl-beta-D-galactosamine (SABIO-RK)

Homo sapiens: heparan-alpha-glucosaminide N-acetyltransferase (EC 2.3.1.78), HGSNAT (Q68CP4). Source: Human acetyl-coenzyme A:alpha-glucosaminide N-acetyltransferase. Kinetic characterization and mechanistic interpretation (PMID 7755582).
  - Acetyl-CoA + beta-D-Glucosamine => N-Acetyl-beta-D-galactosamine + Coenzyme A; tissue placenta; rate law Random Bi Bi; pH 7, 37 °C; concentration(beta-D-Glucosamine) 0.0002 M, Km(Acetyl-CoA) 2.5e-06 ± 5e-07 M, concentration(Acetyl-CoA) 0.0004 to 0.004 M, Km(beta-D-Glucosamine) 3e-06 ± 4e-07 M
  - Acetyl-CoA + beta-D-Glucosamine => Coenzyme A + N-Acetyl-beta-D-galactosamine; tissue placenta; rate law Random Bi Bi; pH 5, 37 °C; Km(beta-D-Glucosamine) 0.00037 ± 3e-05 M, concentration(beta-D-Glucosamine) 0.004 to 0.005 M, Km(Acetyl-CoA) 5.4e-05 ± 8e-06 M, concentration(Acetyl-CoA) 5e-06 to 1e-05 M